CABIN1 (Homo sapiens): relations recorded in Comparative Toxicogenomics Database

CABIN1 is affected by 4,4'-sulfonyldiphenol [PMID 31601247]; Arsenic Trioxide [PMID 20458559]; FR900359 [PMID 37730182]; Selenium [PMID 19244175]; acrolein [PMID 32699268]; acrylamide [PMID 32763439]; aflatoxin B1 [PMID 30157460]; alpha-pinene [PMID 32699268]; benzo[a]pyrene [PMID 20064835]; caffeine [PMID 35688186]; cannabidiol [PMID 27714895]; copper(II) sulfate [PMID 19549813]; dicrotophos [PMID 28302478]; doxorubicin [PMID 29803840]; irinotecan [PMID 18927307]; mifepristone [PMID 17584828]; ozone [PMID 32699268]; quercetin [PMID 19207037]; tris(2-butoxyethyl) phosphate [PMID 29024780]; valproic acid [PMID 29154799]; volatile organic compound [PMID 32699268].